MNXR130756: reaction in the MetaNetX namespace

Reaction: SEPPVRR-NH2 (MNXM162994) + Succinyl-KSTYIKA (MNXM169159) = Succinyl-KSTYIKASEPPVRR-NH2 (MNXM169160) + H2O (WATER)
Not balanced or not checked.
Compounds:
- SEPPVRR-NH2 (MNXM162994; sabiorkM:26928)
- Succinyl-KSTYIKA (MNXM169159; sabiorkM:26929)
- Succinyl-KSTYIKASEPPVRR-NH2 (MNXM169160; sabiorkM:26930)
- H2O (WATER; mnx:WATER), H2O, charge 0, SMILES [H]O[H]
EC numbers: 3.4.21

The same reaction in each source database:
- SABIO-RK 11742: H2O + Succinyl-KSTYIKASEPPVRR-NH2 = SEPPVRR-NH2 + Succinyl-KSTYIKA
